Hydrocortisone
Danio rerio, Comparative Toxicogenomics Database, MeSH D006854

Hydrocortisone results in increased activity of protein:
- mmp2, mmp9 (PMID 18281261)
- mmp13a.1 (PMID 17728286)

Hydrocortisone results in increased expression of mRNA:
- mmp2, mmp9 (PMID 18281261)
- mmp13a.1 (PMID 17728286)

Hydrocortisone results in decreased expression of mRNA:
- anxa1b (PMID 22634227)

Interactions in context:
- Mifepristone inhibits the reaction [Hydrocortisone results in increased activity of MMP2 protein] (PMID 18281261)
- Mifepristone inhibits the reaction [Hydrocortisone results in increased expression of MMP2 mRNA] (PMID 18281261)
- Mifepristone inhibits the reaction [Hydrocortisone results in increased activity of MMP9 protein] (PMID 18281261)
- Mifepristone inhibits the reaction [Hydrocortisone results in increased expression of MMP9 mRNA] (PMID 18281261)
- Dexamethasone inhibits the reaction [RX3 gene mutant form results in decreased chemical synthesis of Hydrocortisone] (PMID 27941970)
- RX3 gene mutant form results in decreased chemical synthesis of Hydrocortisone (PMID 27941970)

Effects on cell and tissue processes:
- [bisphenol S results in increased glucocorticoid metabolic process] which results in increased abundance of Hydrocortisone, in Tissues (PMID 32044495)
- Hydrocortisone affects locomotory behavior (PMID 29078070)
- Hydrocortisone results in decreased pronephric glomerulus morphogenesis, in Embryo, Nonmammalian, Kidney Glomerulus (PMID 38964340)
- Hydrocortisone results in decreased pronephros development, in Embryo, Nonmammalian, Pronephros (PMID 38964340)
- [bisphenol AF affects steroid metabolic process] which results in increased secretion of Hydrocortisone, in Gonads (PMID 36801538)
- [bisphenol F results in increased steroid metabolic process] which results in increased abundance of Hydrocortisone, in Brain (PMID 36030852)
- [fluorene-9-bisphenol affects steroid metabolic process] which results in increased secretion of Hydrocortisone, in Gonads (PMID 36801538)
